Engulfment and cell motility protein 2 (gene ELMO2, UniProt Q96JJ3, HMDBP11504, locus 20q13); also called Protein ced-12 homolog A, hCed-12A

Organism: Homo sapiens
Location: Cytoplasm
General function: Involved in binding
Specific function: Involved in cytoskeletal rearrangements required for phagocytosis of apoptotic cells and cell motility. Acts in assocation with DOCK1 and CRK. Was initially proposed to be required in complex with DOCK1 to activate Rac Rho small GTPases. May enhance the guanine nucleotide exchange factor (GEF) activity of DOCK1
Domains: ELMO_CED12 (PF04727)

Associated metabolites:
Guanosine triphosphate; Guanosine diphosphate; Guanosine monophosphate

Gene Ontology:
Component: cytoskeleton; intracellular non-membrane-bounded organelle; non-membrane-bounded organelle; organelle
Function: binding
Process: phagocytosis; endocytosis; membrane invagination; cellular membrane organization; cellular process

References:
PMID 14702039, PMID 15592455, PMID 11780052, PMID 18083107, PMID 11347906, PMID 15951569, PMID 19534553, PMID 17389395, PMID 11595183, PMID 11703939